CDP-diacylglycerol pyrophosphatase (gene CDH, UniProt Q5PIR4, HMDBP12717); also called CDP-diacylglycerol phosphatidylhydrolase, CDP-diglyceride hydrolase

Organism: Salmonella enterica subsp. enterica serovar Paratyphi A str. ATCC 9150
EC: 3.6.1.26
Domains: CDH (PF02611)

Associated metabolites:
CDP-1

Pathways:
Biosynthesis of secondary metabolites (map01110); CDP-diacylglycerol degradation; Glycerophospholipid metabolism (map00564)

Gene Ontology:
Biological process: CDP-diacylglycerol catabolic process; phospholipid biosynthetic process
Cellular component: plasma membrane; integral to membrane
Molecular function: CDP-diacylglycerol diphosphatase activity

References:
PMID 15531882